Possible Homo sapiens genes, matched automatically to the figure's text: THEM4, SLC12A7, PIK3IP1
Possible Mus musculus genes, matched automatically to the figure's text: Them4, Slc12a7, Pik3ip1

Caption: Functional network identified by genes in the single nucleotide polymorphism (SNP) component using independent component analysis. Nodes in the red represent genes in the SNP component. The other molecules found in the network are possible connections and interactions between molecules, based onIngenuity Pathway Analysis knowledge base. Axonal Guidance signaling, G-protein-coupled receptor (GPCR) signaling, and PI3K/AKT signaling were the main signaling networks found. The genes with the colored circles in the network diagram are relevantly expressed in their respective pathways. The shapes of each gene symbol in the network denote the class of that gene as defined by the Ingenuity Pathway Analysis tool.
Paper: Genetic Associations of Brain Structural Networks in Schizophrenia: A Preliminary Study. Kanchana Jagannathan, et al. Biol Psychiatry. ;68(7):657-666. PMC2990476, F3
Pathway figure: Functional network identified by genes in the single nucleotide polymorphism (SNP) component using independent component analysis
